EC 1.14.19.62: secologanin synthase

Class: Oxidoreductases (EC 1.-.-.-) > Acting on paired donors, with incorporation or reduction of molecular oxygen. The oxygen incorporated need not be derived from O2 (EC 1.14.-.-) > With oxidation of a pair of donors resulting in the reduction of molecular oxygen to two molecules of water (EC 1.14.19.-)
Reaction catalysed:
- loganin + reduced [NADPH--hemoprotein reductase] + O2 = secologanin + oxidized [NADPH--hemoprotein reductase] + 2 H2O + H(+)
Rhea reactions: loganin + reduced [NADPH--hemoprotein reductase] + O2 = secologanin + oxidized [NADPH--hemoprotein reductase] + 2 H2O + H(+) (RHEA:20585)
Comments:
- A cytochrome P450 (heme-thiolate) protein.
- Secologanin is the precursor of the monoterpenoid indole alkaloids and ipecac alkaloids.
- Formerly EC 1.3.3.9.
Cofactors recorded on its proteins: heme (2)
Pathways recorded on its proteins:
- Alkaloid biosynthesis; secologanin biosynthesis (1)
- Alkaloid biosynthesis (1)

Swiss-Prot proteins (2 in 1 organisms):
- Catharanthus roseus (Madagascar periwinkle) (Vinca rosea): SLS1 (Q05047), SLS2 (U5NDT8)
